CCL4L1: innate immunity interactions
Curated in InnateDB. Organism: Homo sapiens.

- POLR2F interacts with CCL4L1 (transcriptional regulation; CCL4L1 dna). chromatin immunoprecipitation assay, lymphocyte, Burkitt lymphoma cell line, PMID 23994473